Gria1 (MGI:MGI:95808)
GO-CAM causal activity model. Organism: Mus musculus.

Annotated activities:
- Gria1 acts causally upstream of or within long-term synaptic depression [genetic interaction: PMID 24259587]
- Gria1 acts causally upstream of or within chemical synaptic transmission (occurs in cerebellar cortex) [genetic interaction: PMID 19657020]
- Gria1 has protein binding; input Dlg4 [physical interaction: PMID 15883194]
- Gria1 has protein binding; input Adora1 [physical interaction: PMID 24259587]
- Gria1 has protein binding; input Gria4 [physical interaction: PMID 15883194]
- Gria1 has protein binding [physical interaction: PMID 29276473]
Other statements:
- Gria1 (located in axonal spine) [direct assay: PMID 23303939]
- Gria1 (located in cell surface) [direct assay: PMID 29107521]
- Gria1 (located in dendrite) [direct assay: PMID 23303939]
- Gria1 (located in dendritic spine (part of CNS neuron (sensu Vertebrata))) [direct assay: PMID 24259587]
- Gria1 (located in endoplasmic reticulum (part of cerebellum)) [direct assay: PMID 16814779]
- Gria1 (located in glutamatergic synapse) [direct assay: PMID 25429150]
- Gria1 (located in membrane (part of CNS neuron (sensu Vertebrata); part of cerebral cortex)) [direct assay: PMID 17093100]
- Gria1 (located in plasma membrane) [direct assay: PMID 29276473]
- Gria1 (located in synapse) [direct assay: PMID 24259587]
- Gria1 (located in synaptic vesicle (part of corpus striatum)) [direct assay: PMID 20418887]
- Gria1 (part of AMPA glutamate receptor complex (part of brain)) [direct assay: PMID 15883194]
- Gria1 (part of AMPA glutamate receptor complex) [direct assay: PMID 22632720]